Phospholipid biosynthesis in Saccharomyces cerevisiae S288C
Subsystem of OptFlux repository model iTO977, a genome-scale metabolic model of Saccharomyces cerevisiae S288C. It holds 39 reactions and 44 genes.

1. Probable 1-acyl-sn-glycerol-3-phosphate acyltransferase (SLC1), EC 2.3.1.51
   acyl CoAs + acyl-sn-glycerol 3-phosphates_C4H8O7PR → phosphatidate_C5H7O8PR2 + coenzyme A_C21H36N7O16P3S  (cytoplasm)
   Genes: SLC1 [YDL052C]

2. Diacylglycerol pyrophosphate phosphatase 1 (DPP1), EC 3.1.3.-
   phosphatidate_C5H7O8PR2 → phosphate_H3O4P + diglycerides_C5H6O5R2  (cytoplasm)
   Genes: DPP1 [YDR284C]

3. Choline/ethanolaminephosphotransferase 1 (EPT1), EC 2.7.8.1
   CDP-ethanolamine_C11H20N4O11P2 + diglycerides_C5H6O5R2 ⇌ CMP_C9H14N3O8P + phosphatidylethanolamines_C7H12NO8PR2  (cytoplasm)
   Genes: EPT1 [YHR123W]

4. CDP-diacylglycerol--serine O-phosphatidyltransferase (CHO1_1), EC 2.7.8.8
   CDP-diacylglycerol_C14H19N3O15P2R2 + L-serine_C3H7NO3 ⇌ CMP_C9H14N3O8P + phosphatidylserine_C8H12NO10PR2  (cytoplasm)
   Genes: CHO1 [YER026C]

5. Phosphatidylserine decarboxylase proenzyme 2 (PSD2), EC 4.1.1.65
   phosphatidylserine_C8H12NO10PR2 → phosphatidylethanolamines_C7H12NO8PR2 + CO2_CO2  (cytoplasm)
   Genes: PSD2 [YGR170W]

6. Phosphatidylethanolamine N-methyltransferase (CHO2), EC 2.1.1.17
   phosphatidylethanolamines_C7H12NO8PR2 + S-adenosyl-L-methionine_C15H22N6O5S → phosphatidyl-N-methylethanolamine_C8H14NO8PR2 + S-adenosyl-L-homocysteine_C14H20N6O5S  (cytoplasm)
   Genes: CHO2 [YGR157W] or YJR073

7. Methylene-fatty-acyl-phospholipid synthase (OPI3_1), EC 2.1.1.16
   phosphatidyl-N-methylethanolamine_C8H14NO8PR2 + S-adenosyl-L-methionine_C15H22N6O5S → phosphatidyl-N-dimethylethanolamine_C9H16NO8PR2 + S-adenosyl-L-homocysteine_C14H20N6O5S  (cytoplasm)
   Genes: OPI3 [YJR073C]

8. Methylene-fatty-acyl-phospholipid synthase (OPI3_2), EC 2.1.1.16
   S-adenosyl-L-methionine_C15H22N6O5S + phosphatidyl-N-dimethylethanolamine_C9H16NO8PR2 → phosphatidylcholines_C10H19NO8PR2 + S-adenosyl-L-homocysteine_C14H20N6O5S  (cytoplasm)
   Genes: OPI3 [YJR073C]

9. Lysophospholipase NTE1 (NTE1), EC 3.1.1.5
   phosphatidylcholines_C10H19NO8PR2 → acyl acids + glycerophosphatidylcholine  (cytoplasm)
   Genes: NTE1 [YML059C]

10. Sporulation-specific protein 22 (SPO22)
   2 phosphatidylcholines_C10H19NO8PR2 → acyl acids + lysophosphatidylcholine_C10H22NO7P + glycerophosphatidylcholine  (cytoplasm)
   Genes: SPO22 [YIL073C]

11. Lysophospholipase 3 (PLB3), EC 3.1.1.5
   lysophosphatidylcholine_C10H22NO7P → acyl acids + glycerophosphatidylcholine  (cytoplasm)
   Genes: (PLB2 [YMR006C] or PLB1 [YMR008C]) or PLB3 [YOL011W]

12. Cholinephosphotransferase 1 (CPT1), EC 2.7.8.2
   diglycerides_C5H6O5R2 + CDP-choline_C14H26N4O11P2 → CMP_C9H14N3O8P + phosphatidylcholines_C10H19NO8PR2  (cytoplasm)
   Genes: CPT1 [YNL130C]

13. Phosphatidate cytidylyltransferase (CDS1_2), EC 2.7.7.41
   phosphatidate_C5H7O8PR2 + CTP_C9H16N3O14P3 ⇌ CDP-diacylglycerol_C14H19N3O15P2R2 + diphosphate_H4O7P2  (cytoplasm)
   Genes: CDS1 [YBR029C]

14. CDP-diacylglycerol--inositol 3-phosphatidyltransferase (PIS1), EC 2.7.8.11
   CDP-diacylglycerol_C14H19N3O15P2R2 + myo-inositol_C6H12O6 → CMP_C9H14N3O8P + 1-phosphatidyl-1D-myo-inositols_C11H17O13PR2  (cytoplasm)
   Genes: PIS1 [YPR113W]

15. Phosphatidylinositol 3-kinase VPS34 (VPS34), EC 2.7.1.137
   1-phosphatidyl-1D-myo-inositols_C11H17O13PR2 + ATP_C10H16N5O13P3 → 1-phosphatidyl-1D-myo-inositol 3-phosphates_C11H18O16P2R2 + ADP_C10H15N5O10P2  (cytoplasm)
   Genes: VPS34 [YLR240W]

16. Inositol-1,4,5-trisphosphate 5-phosphatase 3 (INP53_1), EC 3.1.3.36
   1-phosphatidyl-1D-myo-inositol 3-phosphates_C11H18O16P2R2 → 1-phosphatidyl-1D-myo-inositols_C11H17O13PR2 + phosphate_H3O4P  (cytoplasm)
   Genes: ((YMR1 [YJR110W] or SAC1 [YKL212W]) or INP52 [YNL106C]) or INP53 [YOR109W]

17. Phosphatidylinositol 4-kinase PIK1 (PIK1), EC 2.7.1.67
   1-phosphatidyl-1D-myo-inositols_C11H17O13PR2 + ATP_C10H16N5O13P3 → 1-phosphatidyl-1D-myo-inositol 4-phosphates_C11H18O16P2R2 + ADP_C10H15N5O10P2  (cytoplasm)
   Genes: PIK1 [YNL267W]

18. Inositol-1,4,5-trisphosphate 5-phosphatase 3 (INP53_2), EC 3.1.3.36
   1-phosphatidyl-1D-myo-inositol 4-phosphates_C11H18O16P2R2 → 1-phosphatidyl-1D-myo-inositols_C11H17O13PR2 + phosphate_H3O4P  (cytoplasm)
   Genes: (SAC1 [YKL212W] or INP52 [YNL106C]) or INP53 [YOR109W]

19. Phosphatidylinositol 4-kinase STT4 (STT4), EC 2.7.1.67
   1-phosphatidyl-1D-myo-inositols_C11H17O13PR2 + ATP_C10H16N5O13P3 → 1-phosphatidyl-1D-myo-inositol 4-phosphates_C11H18O16P2R2 + ADP_C10H15N5O10P2  (cytoplasm)
   Genes: LSB6 [YJL100W] or STT4 [YLR305C]

20. Probable phosphatidylinositol-4-phosphate 5-kinase MSS4 (MSS4), EC 2.7.1.68
   1-phosphatidyl-1D-myo-inositol 4-phosphates_C11H18O16P2R2 + ATP_C10H16N5O13P3 → 1-phosphatidyl-1D-myo-inositol 4,5-bisphosphates_C11H19O19P3R2 + ADP_C10H15N5O10P2  (cytoplasm)
   Genes: MSS4 [YDR208W]

21. 1-phosphatidylinositol-4,5-bisphosphate phosphodiesterase 1 (PLC1), EC 3.1.4.11
   1-phosphatidyl-1D-myo-inositol 4,5-bisphosphates_C11H19O19P3R2 → 1D-myo-Inositol 1,4,5-trisphosphate_C6H15O15P3 + diglycerides_C5H6O5R2  (cytoplasm)
   Genes: PLC1 [YPL268W]

22. Inositol-1,4,5-trisphosphate 5-phosphatase 3 (INP53_4), EC 3.1.3.36
   1-phosphatidyl-1D-myo-inositol 4,5-bisphosphates_C11H19O19P3R2 → 1-phosphatidyl-1D-myo-inositol 4-phosphates_C11H18O16P2R2 + phosphate_H3O4P  (cytoplasm)
   Genes: ((INP51 [YIL002C] or INP52 [YNL106C]) or INP54 [YOL065C]) or INP53 [YOR109W]

23. 1-phosphatidylinositol-3-phosphate 5-kinase FAB1 (FAB1), EC 2.7.1.150
   1-phosphatidyl-1D-myo-inositol 3,5-bisphosphates_C11H19O19P3R2 + ADP_C10H15N5O10P2 → 1-phosphatidyl-1D-myo-inositol 3-phosphates_C11H18O16P2R2 + ATP_C10H16N5O13P3  (cytoplasm)
   Genes: FAB1 [YFR019W]

24. Phosphatidylinositol kinase homolog TOR1 (TOR1), EC 2.7.11.1
   1-phosphatidyl-1D-myo-inositol 3-phosphates_C11H18O16P2R2 + ADP_C10H15N5O10P2 → 1-phosphatidyl-1D-myo-inositols_C11H17O13PR2 + ATP_C10H16N5O13P3  (cytoplasm)
   Genes: TOR1 [YJR066W] or TOR2 [YKL203C]

25. Inositol-pentakisphosphate 2-kinase (IPK1), EC 2.7.1.158
   myo-inositol_C6H12O6 + 6 ATP_C10H16N5O13P3 → myo-inositol hexakisphosphate_C6H18O24P6 + 6 ADP_C10H15N5O10P2  (cytoplasm)
   Genes: IPK1 [YDR315C]

26. Choline kinase (CKI1), EC 2.7.1.32
   ATP_C10H16N5O13P3 + choline_C5H14NO → choline phosphate_C5H14NO4P + ADP_C10H15N5O10P2  (cytoplasm)
   Genes: CKI1 [YLR133W]

27. Choline-phosphate cytidylyltransferase (PCT1), EC 2.7.7.15
   choline phosphate_C5H14NO4P + CTP_C9H16N3O14P3 → diphosphate_H4O7P2 + CDP-choline_C14H26N4O11P2  (cytoplasm)
   Genes: PCT1 [YGR202C]

28. Ethanolamine kinase (EKI1), EC 2.7.1.82
   ethanolamine_C2H7NO + ATP_C10H16N5O13P3 → ethanolamine phosphate_C2H8NO4P + ADP_C10H15N5O10P2  (cytoplasm)
   Genes: EKI1 [YDR147W]

29. Ethanolamine-phosphate cytidylyltransferase (MUQ1), EC 2.7.7.14
   ethanolamine phosphate_C2H8NO4P + CTP_C9H16N3O14P3 → diphosphate_H4O7P2 + CDP-ethanolamine_C11H20N4O11P2  (cytoplasm)
   Genes: ECT1 [YGR007W]

30. Inositol-3-phosphate synthase (INO1), EC 5.5.1.4
   alpha-D-glucose 6-phosphate_C6H13O9P → 1D-myo-inositol 3-phosphate_C6H13O9P  (cytoplasm)
   Genes: INO1 [YJL153C]

31. Inositol monophosphatase 1 (INM1), EC 3.1.3.25
   1D-myo-inositol 3-phosphate_C6H13O9P → phosphate_H3O4P + myo-inositol_C6H12O6  (cytoplasm)
   Genes: INM2 [YDR287W] or INM1 [YHR046C]

32. Inositol-1,4,5-trisphosphate 5-phosphatase 3 (INP53_3), EC 3.1.3.36
   1-phosphatidyl-1D-myo-inositol 3,5-bisphosphates_C11H19O19P3R2 → 1-phosphatidyl-1D-myo-inositol 3-phosphates_C11H18O16P2R2 + phosphate_H3O4P  (cytoplasm)
   Genes: ((SAC1 [YKL212W] or INP52 [YNL106C]) or FIG4 [YNL325C]) or INP53 [YOR109W]

33. Lipid phosphate phosphatase 1 (LPP1), EC 3.1.3.-
   diacylglycerol pyrophosphate → phosphatidate_C5H7O8PR2 + phosphate_H3O4P  (cytoplasm)
   Genes: LPP1 [YDR503C]

34. Phosphatidate cytidylyltransferase (CDS1_1), EC 2.7.7.41
   phosphatidate_C5H7O8PR2 + CTP_C9H16N3O14P3 ⇌ CDP-diacylglycerol_C14H19N3O15P2R2 + diphosphate_H4O7P2  (mitochondrion)
   Genes: CDS1 [YBR029C]

35. Cardiolipin synthetase (CRD1), EC 2.7.8.-
   CDP-diacylglycerol_C14H19N3O15P2R2 + phosphatidylglycerol_C8H13O10PR2 → CMP_C9H14N3O8P + cardiolipin_C13H18O17P2R4  (mitochondrion)
   Genes: CRD1 [YDL142C]

36. CDP-diacylglycerol--serine O-phosphatidyltransferase (CHO1_2), EC 2.7.8.8
   CDP-diacylglycerol_C14H19N3O15P2R2 + L-serine_C3H7NO3 ⇌ CMP_C9H14N3O8P + phosphatidylserine_C8H12NO10PR2  (mitochondrion)
   Genes: CHO1 [YER026C]

37. CDP-diacylglycerol--glycerol-3-phosphate 3-phosphatidyltransferase (PGS1), EC 2.7.8.5
   CDP-diacylglycerol_C14H19N3O15P2R2 + sn-glycerol 3-phosphate_C3H9O6P ⇌ CMP_C9H14N3O8P + phosphatidylglycerophosphate_C8H14O13P2R2  (mitochondrion)
   Genes: PGS1 [YCL004W]

38. Phosphatidylglycerol phosphate phosphatase A (U9_), EC 3.1.3.27
   phosphatidylglycerophosphate_C8H14O13P2R2 → phosphate_H3O4P + phosphatidylglycerol_C8H13O10PR2  (mitochondrion)

39. Phosphatidylserine decarboxylase proenzyme 1, mitochondrial (PSD1), EC 4.1.1.65
   phosphatidylserine_C8H12NO10PR2 → phosphatidylethanolamines_C7H12NO8PR2 + CO2_CO2  (mitochondrion)
   Genes: PSD1 [YNL169C]

Genes: SLC1, CRD1, PLB2, PLB1, PLB3, CHO1, IPK1, PGS1, CHO2, YJR073, PLC1, VPS34, INM2, INM1, EPT1, INO1, OPI3, ECT1, SAC1, INP52, INP53, YMR1, DPP1, FIG4, INP51, INP54, PSD1, PSD2, PIK1, FAB1, PIS1, CKI1, LPP1, CPT1, CDS1, TOR1, TOR2, PCT1, EKI1, MSS4, LSB6, STT4, NTE1, SPO22